MNXR154155: reaction in the MetaNetX namespace

Reaction: 4-hydroxybutyrate (MNXM1093090) + acetyl-CoA (MNXM1104266) = 4-hydroxybutanoyl-CoA (MNXM2334) + acetate (MNXM26)
Not balanced or not checked.
Compounds:
- 4-hydroxybutyrate (MNXM1093090; biggM:h4but)
- acetyl-CoA (MNXM1104266; chebi:57288), C23H34N7O17P3S, charge -4, SMILES CC(=O)SCCNC(=O)CCNC(=O)[C@H](O)C(C)(C)COP(=O)([O-])OP(=O)([O-])OC[C@H]1O[C@@H](N2C=NC3=C2N=CN=C3N)[C@H](O)[C@@H]1OP(=O)([O-])[O-]
- 4-hydroxybutanoyl-CoA (MNXM2334; chebi:58574), C25H38N7O18P3S, charge -4, SMILES CC(C)(COP(=O)([O-])OP(=O)([O-])OC[C@H]1O[C@@H](N2C=NC3=C2N=CN=C3N)[C@H](O)[C@@H]1OP(=O)([O-])[O-])[C@@H](O)C(=O)NCCC(=O)NCCSC(=O)CCCO
- acetate (MNXM26; chebi:30089), C2H3O2, charge -1, SMILES CC(=O)[O-]

The same reaction in each source database:
- BiGG A4HBCT: Acetate + H+ + 4-Hydroxybutanoyl-CoA = Acetyl-CoA + 4-hydroxybutyrate
